2,4-dinitrobenzenesulfonic acid
Mus musculus, Comparative Toxicogenomics Database, MeSH C001073

2,4-dinitrobenzenesulfonic acid results in decreased expression of mRNA:
- Bnip3, Caly, Cdh4, Ctnna3, Dlc1, Fat4, H2-Aa, H2-T23, Igf1r, Itpk1, Kcnb2, Mfsd6, Msh2, Nfix, Nt5e, Oprk1, Pcdhb9, Pde4d, Pik3c2a, Psmb8, Ptger4, Sgcd, Taf1b, Tapbpl, Trim62 (PMID 30116771)

2,4-dinitrobenzenesulfonic acid results in increased expression of mRNA:
- Adarb1, Atf3, Ccl7, Ccr2, Ciapin1, Crlf1, Cxcl1, Fhl3, Gcnt2, Gfap, Il10ra, Il6, Jaml, Kalrn, Lif, Odc1, Rps15a, Slc9a1, Tac1, Thbs1, Vti1a (PMID 30116771)

Interactions in context:
- CNR1 results in decreased susceptibility to 2,4-dinitrobenzenesulfonic acid (PMID 15085199)
- [2,4-dinitrobenzenesulfonic acid co-treated with GR 159897] results in increased expression of DLC1 mRNA (PMID 30116771)
- FAAH results in increased susceptibility to 2,4-dinitrobenzenesulfonic acid (PMID 15085199)
- [2,4-dinitrobenzenesulfonic acid co-treated with GR 159897] results in increased expression of FHL2 mRNA (PMID 30116771)
- GR 159897 inhibits the reaction [2,4-dinitrobenzenesulfonic acid results in increased expression of GFAP mRNA] (PMID 30116771)
- [2,4-dinitrobenzenesulfonic acid co-treated with GR 159897] results in increased expression of ITPK1 mRNA (PMID 30116771)
- [2,4-dinitrobenzenesulfonic acid co-treated with GR 159897] results in increased expression of KALRN mRNA (PMID 30116771)
- [2,4-dinitrobenzenesulfonic acid co-treated with GR 159897] results in increased expression of KCNB2 mRNA (PMID 30116771)
- [2,4-dinitrobenzenesulfonic acid co-treated with GR 159897] results in increased expression of NT5E mRNA (PMID 30116771)
- [2,4-dinitrobenzenesulfonic acid co-treated with GR 159897] results in increased expression of PDE4D mRNA (PMID 30116771)
- [2,4-dinitrobenzenesulfonic acid co-treated with GR 159897] results in increased expression of PTGER4 mRNA (PMID 30116771)
- GR 159897 inhibits the reaction [2,4-dinitrobenzenesulfonic acid results in increased expression of TAC1 mRNA] (PMID 30116771)
- [2,4-dinitrobenzenesulfonic acid co-treated with GR 159897] results in decreased expression of TACR2 mRNA (PMID 30116771)
- [2,4-dinitrobenzenesulfonic acid co-treated with GR 159897] results in increased expression of TAF1B mRNA (PMID 30116771)
- [2,4-dinitrobenzenesulfonic acid co-treated with GR 159897] results in increased expression of VTI1A mRNA (PMID 30116771)

Effects on cell and tissue processes:
- 2,4-dinitrobenzenesulfonic acid results in increased glial cell activation, in Colon, Enteric Nervous System, Neuroglia (PMID 30116771)
- GR 159897 inhibits the reaction [2,4-dinitrobenzenesulfonic acid results in increased glial cell activation], in Colon, Enteric Nervous System, Neuroglia (PMID 30116771)
- 2,4-dinitrobenzenesulfonic acid results in increased positive regulation of colon smooth muscle contraction, in Colon, Enteric Nervous System, Neuroglia (PMID 30116771)
- 2,4-dinitrobenzenesulfonic acid results in increased positive regulation of colon smooth muscle contraction, in Colon, Muscle, Smooth (PMID 30116771)
- GR 159897 inhibits the reaction [2,4-dinitrobenzenesulfonic acid results in increased positive regulation of colon smooth muscle contraction], in Colon, Muscle, Smooth (PMID 30116771)
- 2,4-dinitrobenzenesulfonic acid results in increased positive regulation of neuron death, in Colon, Enteric Nervous System, Neurons (PMID 30116771)
- GR 159897 inhibits the reaction [2,4-dinitrobenzenesulfonic acid results in increased positive regulation of neuron death], in Colon, Enteric Nervous System, Neurons (PMID 30116771)
